Caption: A) ITS computation. We applied ITS to compute the similarity between GO-BPs, SNPs, and genes through a cascade process as described in Methods –. This began construction of the biomolecular network layer. B) Integration of multiscale biomolecular associations using GWAS diseases, SNPs, and eGenes as nodes. The associations (edges) between nodes were obtained by extracting GWAS disease-to-SNP, and SNP-to-eGene (SNPeG) relationships from the database resources described (). The biomolecular network was then filtered to remove SNP-SNP pairs not meeting the introduced criteria (Edge Legend, ). ITSSNP-SNP is computed as in considering all the eGenes extracted from eQTL data and the network was further refined to include only significantly similar eGene-eGene pairs, i.e. ITSSNP-SNP and ITSeGENE-eGENE () False Discovery Rate (FDR) <0.05. Drug-eGene and Drug-indication associations extracted from Drugbank (drug information layer) are included to obtain the final drug-repurposing network. C) Network validation. The drug repurposing network is validated by querying if the network predicted a significantly high number of gold standard treatments for GWAS diseases. Two conditions of validation are proposed, one stringent and one more relaxed (**). D) Drug repurposing patterns. We extracted GWAS disease pairs and the related convergent mechanisms where at least a gold standard treatment was predicted for one of the two GWAS diseases. The approach predicts new candidate therapies by repositioning drugs across these GWAS disease pairs.
Paper: Precision drug repurposing via convergent eQTL-based molecules and pathway targeting independent disease-associated polymorphisms. Francesca Vitali, et al. Pac Symp Biocomput. 2019;24:308-319. PMC6425966, F1
Pathway figure: Overview of the construction, computational prioritization, and validation of the drug repurposing network
